Target: CDC26
Organism: Homo sapiens
Identifier: Q8NHZ8
Protein name: Anaphase-promoting complex subunit CDC26

Regulation collected from pathway and interaction resources:
CDC16 (Cell division cycle protein 16 homolog) activates CDC26 [DIP, HINT, HuRI, IntAct, Lit-BM-17, Wang; PMID 19668213, 25723520, 26083744, 26496610, 27120157, 27259151, 27509861, 27522463, 31455778, 32307883, 33789095, 33961781, 35271311, 37735619, 21988832, 25416956, 31515488, 32296183, 20360068]
ANAPC1 (Anaphase-promoting complex subunit 1) activates CDC26 [HINT, Wang; PMID 26083744, 27120157, 27509861, 31455778, 32307883, 33789095, 33961781, 35271311]
CDK1 (Cyclin-dependent kinase 1) activates CDC26 [ACSN, Wang; PMID 12124778, 15279786, 15917306, 17303408, 17660363, 18590585, 19652693, 7575488]
FBXO5 (F-box only protein 5) inhibits CDC26 [ACSN, HINT; PMID 15279786, 17303408, 17660363, 18590585, 7575488, 33961781, 35271311]
CDC14A (Dual specificity protein phosphatase CDC14A) inhibits CDC26 [ACSN, Wang; PMID 15279786, 17303408, 17660363, 18590585, 20144767, 7575488]
ANAPC2 (Anaphase-promoting complex subunit 2) activates CDC26 [HINT, HPRD, Wang; PMID 26083744, 33961781, 35271311, 10922056]
PLK1 (Serine/threonine-protein kinase PLK1) activates CDC26 [ACSN, Wang; PMID 18931676, 19270156, 19622404, 19686080]
ANAPC10 (Anaphase-promoting complex subunit 10) activates CDC26 [HINT, Wang; PMID 27509861, 33961781, 35271311]
ANAPC4 (Anaphase-promoting complex subunit 4) activates CDC26 [HINT, Wang; PMID 26083744, 33961781, 35271311]
CDC23 (Cell division cycle protein 23 homolog) activates CDC26 [HINT, Wang; PMID 26496610, 33961781, 35271311]
CDC27 (Cell division cycle protein 27 homolog) activates CDC26 [HINT, HPRD, Wang; PMID 33961781, 35271311, 10922056]
ANAPC13 (Anaphase-promoting complex subunit 13) activates CDC26 [HINT, Wang; PMID 33961781, 35271311]
ANAPC5 (Anaphase-promoting complex subunit 5) activates CDC26 [HINT, Wang; PMID 33961781, 35271311]
ANAPC7 (Anaphase-promoting complex subunit 7) activates CDC26 [HINT, Wang; PMID 33961781, 35271311]
CDC20 (Cell division cycle protein 20 homolog) activates CDC26 [HINT, Wang; PMID 31455778, 35271311]
FZR1 (Fizzy-related protein homolog) activates CDC26 [HINT, Wang; PMID 12956947, 33961781]
ATM (Serine-protein kinase ATM) acts on CDC26 [SPIKE; PMID 17525332]
LATS1 (Serine/threonine-protein kinase LATS1) activates CDC26 [PhosphoSite, REACH, RLIMS-P, SIGNOR, Sparser, iPTMnet; PMID 25723520]
LATS2 (Serine/threonine-protein kinase LATS2) activates CDC26 [PhosphoSite, SIGNOR, iPTMnet; PMID 25723520]
Signalling regulators without a cited paper, each activates CDC26: ADRM1, ANAPC11, CCNB1, CDC14B, CHP1, CHP2, HSPB1, IDE, PAAF1, POMP, PPP3CA, PPP3CB, PPP3CC, PPP3R1, PPP3R2, PSMA1, PSMA2, PSMA3, PSMA4, PSMA5, PSMA6, PSMA7, PSMA8, PSMB1, PSMB10, PSMB11, PSMB2, PSMB3, PSMB4, PSMB5, PSMB6, PSMB7, PSMB8, PSMB9, PSMC1, PSMC2, PSMC3, PSMC4, PSMC5, PSMC6, PSMD1, PSMD10, PSMD11, PSMD12, PSMD13, PSMD14, PSMD2, PSMD3, PSMD4, PSMD5, PSMD6, PSMD7, PSMD8, PSMD9, PSME1, PSME2, PSME3, PSME4, PSMF1, RAD23B, SEM1, SLC10A2, TRIP12, UBE3A, UBE3C, UBQLN1, UBR1, UBXN1, UCHL5 [Wang]
Signalling regulators without a cited paper, each inhibits CDC26: BUB1B, BUB3, CCNE1, CCNE2, CDK2, MAD2L1, MAD2L2 [Wang]
Phosphorylation at Thr7 by LATS1 [PhosphoSite, REACH, RLIMS-P, Sparser; PMID 25723520]; LATS2 [PhosphoSite]

Intercellular roles and location: intracellular